UMP biosynthesis via de novo pathway in Streptococcus agalactiae serotype V (strain ATCC BAA-611 / 2603 V/R)

Class: Pyrimidine metabolism

Member: Putative dihydroorotate dehydrogenase A (fumarate), gene pyrD (SAG0507), UniProt Q8E155, EC 1.3.98.1
  (S)-dihydroorotate + fumarate = orotate + succinate [RHEA:30059]
  Cofactors: FMN
  Location: Cytoplasm

Sub-pathway: (S)-dihydroorotate from bicarbonate
Step 1 of 3: Carbamoyl phosphate synthase small chain, gene carA (SAG1043), UniProt P63732, EC 6.3.5.5
  hydrogencarbonate + L-glutamine + 2 ATP + H2O = carbamoyl phosphate + L-glutamate + 2 ADP + phosphate + 2 H(+) [RHEA:18633]
  L-glutamine + H2O = L-glutamate + NH4(+) [RHEA:15889]
  Function: Small subunit of the glutamine-dependent carbamoyl phosphate synthetase (CPSase). CPSase catalyzes the formation of carbamoyl phosphate from the ammonia moiety of glutamine, carbonate, and phosphate donated by ATP, constituting the first step of 2 biosynthetic pathways, one leading to arginine and/or urea and the other to pyrimidine nucleotides. The small subunit (glutamine amidotransferase) binds and cleaves glutamine to supply the large subunit with the substrate ammonia.
  Evidence for the pathway: by sequence model
Step 1 of 3: Carbamoyl phosphate synthase large chain, gene carB (SAG1042), UniProt Q8DZQ7, EC 6.3.4.16, 6.3.5.5
  hydrogencarbonate + L-glutamine + 2 ATP + H2O = carbamoyl phosphate + L-glutamate + 2 ADP + phosphate + 2 H(+) [RHEA:18633]
  hydrogencarbonate + NH4(+) + 2 ATP = carbamoyl phosphate + 2 ADP + phosphate + 2 H(+) [RHEA:18029]
  Cofactors: Mg(2+), Mn(2+)
  Function: Large subunit of the glutamine-dependent carbamoyl phosphate synthetase (CPSase). CPSase catalyzes the formation of carbamoyl phosphate from the ammonia moiety of glutamine, carbonate, and phosphate donated by ATP, constituting the first step of 2 biosynthetic pathways, one leading to arginine and/or urea and the other to pyrimidine nucleotides. The large subunit (synthetase) binds the substrates ammonia (free or transferred from glutamine from the small subunit), hydrogencarbonate and ATP and carries out an ATP-coupled ligase reaction, activating hydrogencarbonate by forming carboxy phosphate which reacts with ammonia to form carbamoyl phosphate.
  Evidence for the pathway: by sequence model
Step 2 of 3: Aspartate carbamoyltransferase catalytic subunit, gene pyrB (SAG1044), UniProt Q8DZQ5, EC 2.1.3.2
  carbamoyl phosphate + L-aspartate = N-carbamoyl-L-aspartate + phosphate + H(+) [RHEA:20013]
  Function: Catalyzes the condensation of carbamoyl phosphate and aspartate to form carbamoyl aspartate and inorganic phosphate, the committed step in the de novo pyrimidine nucleotide biosynthesis pathway.
  Evidence for the pathway: by sequence model

Sub-pathway: UMP from orotate
Step 1 of 2: Orotate phosphoribosyltransferase, gene pyrE (SAG1046), UniProt P65918, EC 2.4.2.10
  orotidine 5'-phosphate + diphosphate = orotate + 5-phospho-alpha-D-ribose 1-diphosphate [RHEA:10380]
  Cofactors: Mg(2+)
  Evidence for the pathway: by sequence model
Step 2 of 2: Orotidine 5'-phosphate decarboxylase, gene pyrF (SAG1047), UniProt Q8DZQ2, EC 4.1.1.23
  orotidine 5'-phosphate + H(+) = UMP + CO2 [RHEA:11596]
  Function: Catalyzes the decarboxylation of orotidine 5'-monophosphate (OMP) to uridine 5'-monophosphate (UMP).
  Evidence for the pathway: by sequence model
